Organism: Hyphomicrobium methylovorum

Member: Glycerate dehydrogenase, UniProt P36234, EC 1.1.1.29
  (R)-glycerate + NAD(+) = 3-hydroxypyruvate + NADH + H(+) [RHEA:17905]
Member: Isocitrate lyase, gene aceA, UniProt O50078, EC 4.1.3.1
  D-threo-isocitrate = glyoxylate + succinate [RHEA:13245] PMID:9395332
  Cofactors: Mg(2+)
  Regulation: In the presence of magnesium, inhibited by oxalate, potassium cyanide, manganese, silver, cadmium and to a lesser extent by succinate, glycolate, iodoacetamide, DL-penicillamine, aluminum, sodium, potassium, lithium and strontium.
  Function: Involved in the metabolic adaptation in response to environmental changes. Catalyzes the reversible formation of succinate and glyoxylate from isocitrate, a key step of the glyoxylate cycle, which operates as an anaplerotic route for replenishing the tricarboxylic acid cycle during growth on fatty acid substrates. May be involved in the assimilation of one-carbon compounds via the isocitrate lyase-positive serine pathway.
  Evidence for the pathway: curator inference (PMID:9395332)
Member: Serine--glyoxylate aminotransferase, gene sgaA, UniProt O08374, EC 2.6.1.45
  glyoxylate + L-serine = 3-hydroxypyruvate + glycine [RHEA:19125] PMID:8898880
  Cofactors: pyridoxal 5'-phosphate
  Evidence for the pathway: curator inference

Pathway: formaldehyde assimilation via serine pathway (one-carbon metabolism) in Hyphomicrobium methylovorum.
